iSDY_1059: Glycolysis/Gluconeogenesis
Organism: Shigella dysenteriae Sd197
22 reactions and 31 genes.

reaction | equation | compartment | EC | gene rule | PMID
Enolase | D-Glycerate 2-phosphate <=> H2O + Phosphoenolpyruvate | cytosol | 4.2.1.11 | eno [SDY_2996] | -
Pyruvate kinase | ADP + H+ + Phosphoenolpyruvate => ATP + Pyruvate | cytosol | 2.7.1.40 | pykA [SDY_1141] or pykF [SDY_1905] | -
Pyruvate dehydrogenase | CoA + NAD+ + Pyruvate => Acetyl-CoA + CO2 + NADH | cytosol | 1.8.1.4, 1.2.1.51, 1.2.4.1, 2.3.1.12 | aceE [SDY_0144] and aceF [SDY_0145] and lpdA [SDY_0146] | -
Phosphoenolpyruvate synthase | ATP + H2O + Pyruvate => AMP + 2 H+ + Phosphoenolpyruvate + Phosphate | cytosol | 2.7.9.2 | ppsA [SDY_1794] | -
Glucose-1-phosphatase | D-Glucose 1-phosphate + H2O => D-Glucose + Phosphate | periplasm | 3.1.3.10 | agp [SDY_0978] | -
Phosphoglycerate mutase | D-Glycerate 2-phosphate <=> 3-Phospho-D-glycerate | cytosol | 5.4.2.1, 5.4.2.11, 5.4.2.12 | yibO [SDY_4045] or gpmB [SDY_4656] or gpmA [SDY_0702] | -
Phosphoglycerate kinase | 3-Phospho-D-glycerate + ATP <=> 3-Phospho-D-glyceroyl phosphate + ADP | cytosol | 2.7.2.3 | pgk [SDY_3156] | -
Glyceraldehyde-3-phosphate dehydrogenase | Glyceraldehyde 3-phosphate + NAD+ + Phosphate <=> 3-Phospho-D-glyceroyl phosphate + H+ + NADH | cytosol | 1.2.1.12, 1.2.1.59 | gapA [SDY_1488] | -
Fructose 6-phosphate aldolase | D-Fructose 6-phosphate <=> Dihydroxyacetone + Glyceraldehyde 3-phosphate | cytosol | 4.1.2 | mipB [SDY_0762] or talC [SDY_3781] | -
Fructose-bisphosphate aldolase | D-Fructose 1,6-bisphosphate <=> Dihydroxyacetone phosphate + Glyceraldehyde 3-phosphate | cytosol | 4.1.2.13 | SDY_2270 or fba [SDY_3157] | -
Triose-phosphate isomerase | Dihydroxyacetone phosphate <=> Glyceraldehyde 3-phosphate | cytosol | 5.3.1.1 | tpiA [SDY_3826] | -
Fructose-bisphosphatase | D-Fructose 1,6-bisphosphate + H2O => D-Fructose 6-phosphate + Phosphate | cytosol | 3.1.3.11 | glpX [SDY_3819] or fbp [SDY_4250] | -
Phosphofructokinase | ATP + D-Fructose 6-phosphate => ADP + D-Fructose 1,6-bisphosphate + H+ | cytosol | 2.7.1.11 | pfkA [SDY_3831] or pfkB [SDY_1816] | -
Glucose-6-phosphate isomerase | D-Glucose 6-phosphate <=> D-Fructose 6-phosphate | cytosol | 5.3.1.9 | pgi [SDY_4226] | -
Glycogen synthase (ADPGlc) | ADPglucose => ADP + Glycogen + H+ | cytosol | 2.4.1.21 | glgA [SDY_3575] | -
1,4-alpha-glucan branching enzyme (glycogen -> bglycogen) | Glycogen => Branching glycogen | cytosol | 2.4.1.18 | glgB [SDY_3578] | -
Glycogen debranching enzyme (bglycogen -> glycogen) | Branching glycogen => Glycogen | cytosol | 2.4.1.18 | glgX [SDY_3577] | -
Glycogen phosphorylase | Glycogen + Phosphate => D-Glucose 1-phosphate | cytosol | - | glgP [SDY_3574] or malP [SDY_3659] | -
Glucose-1-phosphate adenylyltransferase | ATP + D-Glucose 1-phosphate + H+ => ADPglucose + Diphosphate | cytosol | 2.7.7.27 | glgC [SDY_3576] | -
Glycogen phosphorylase | Branching glycogen + Phosphate => D-Glucose 1-phosphate | cytosol | 2.4.1.1 | malP [SDY_3659] or glgP [SDY_3574] | -
Glucose-6-phosphate phosphatase | D-Glucose 6-phosphate + H2O => D-Glucose + Phosphate | cytosol | 3.1.3.9, 3.1.3.58 | ybiV | -
Hexokinase (D-glucose:ATP) | ATP + D-Glucose => ADP + D-Glucose 6-phosphate + H+ | cytosol | 2.7.1.1, 2.7.1.2 | glk [SDY_2587] | -